Arsenic (part 1 of 41)
Homo sapiens, Comparative Toxicogenomics Database, MeSH D001151

Arsenic affects the methylation of gene:
- AAGAB, AAMDC, ABCA2, ABCA3, ABCA5, ABCB9, ABCC4, ABCF2, ABCG5, ABHD14A, ABHD17A, ABI2, ABLIM2, AOC1, ABR, ABTB2, ABTB3, ACACA, ACACB, ACAD9, ACADS, ACBD3, ACBD7, ACKR2, ACOT4, ACOT6, ACOT7, ACOXL, ACP3, ACRBP, ACSF3, ACSS3, ACTL6A, ACTMAP, ACTN1, ADA2, ADAM2, ADAMTS1, ADAMTS14, ADAMTS15, ADAMTS2, ADAMTS5, ADAMTSL1, ADAMTSL2, ADAMTSL5, ADAP1, ADCK2, ADCK5, ADCY2, ADCY3, ADCY6, ADCY9, ADCYAP1, ADGB, ADGRA1, ADGRB1, ADGRD1, ADGRF2P, ADGRG4, ADGRV1, ADIPOR2, ADIRF, ADPGK, ADPRM, ADRA1B, ADSS1, AFAP1, AFDN, AFF1, AFG2B, AGAP1, AGAP2, AGAP3, AGGF1, AGK, AGL, AGO2, AGPAT1, AGPAT3, AGRN, AGRP, AGTPBP1, AHCYL1, AHI1, AHRR, AHSA2P, AHSP, AICDA, AKAP19, AKAP8, AKIRIN1, AKR1B15, AKR1E2, AKR7A2P1, AKT3, ALDH1L2, ALDH3B2, ALDH4A1, ALG1, ALG9, ALK, ALKBH7, ALKBH8, ALLC, ALPK3, AMBRA1, AMDHD2, AMER3, AMMECR1, AMOT, AMY2B, ANAPC7, ANGEL1, ANK1, ANK2, ANKH, ANKLE2, ANKMY1, ANKRD11, ANKRD24, ANKRD27, ANKRD29, ANKRD33B, ANKRD42, ANKRD55, ANKS1B, ANO6, ANO7, ANPEP, ANTXR1, ANTXR2, ANXA3, ANXA4, AOAH, AOPEP, AP1B1, AP2A1, AP2A2, AP2S1, AP3D1, AP5Z1, APBB3, APCDD1L, APCS, APH1A, APLF, APLP1, APOA4, APOH, APOL3 (PMID 25304211)
- APOLD1, APOO, APOOL, APP, APPL1, APRG1, AQR, ARAP1, ARF1, ARF3, ARFGEF3, ARHGAP10, ARHGAP12, ARHGAP19, ARHGAP21, ARHGAP23, ARHGAP26, ARHGAP31, ARHGAP33, ARHGAP45, ARHGAP8, ARHGDIB, ARHGEF10, ARHGEF10L, ARHGEF18, ARHGEF2, ARHGEF25, ARHGEF7, ARID3C, ARL17A, ARL4C, ARPC5L, ARSB, ART3, ART4, ASAP1, ASAP2, ASB18, ASB7, ASB8, ASCC3, ASGR2, ASIC2, ASPDH, ASPH, ASPSCR1, ASTN1, ATAD2, ATAD3B, ATF2, ATF7IP, ATG10, ATG101, ATG4B, ATG7, ATG9B, ATM, ATP11A, ATP11AUN, ATP1A1-AS1, ATP1B3, ATP2A3, ATP2B2, ATP2C1, ATP5F1EP2, ATP6V0D1, ATP6V1B1, ATP6V1C2, ATP6V1E1, ATP6V1E2, ATP8A2, ATP9B, ATPAF1, ATR, ATRIP, ATXN1, ATXN2, ATXN7, AXIN1, B3GAT2, B4GALNT4, B9D2, BAALC, BACH1, BAIAP2L1, BANP, BBS9, BCAR1, BCL11A, BCL2, BCL2L12, BCL6, BCL7B, BCL9L, BCO2, BCYRN1, BDH2, BDP1, BECN1, BEGAIN, BEND2, BEND3, BEX1, BICD1, BICDL2, BLCAP, BLOC1S2, BMAL1, BMI1, BMP8A, BMPR1A, BORA, BORCS7, BPNT1, BRCA1, BRD1, BRD8, BRI3BP, BRINP2, BRME1, BRSK2, BSN, BSPH1, BTBD7, BTBD9, BTC, BTN1A1, BTNL2, BYSL, C10orf53, C10orf55, C11orf58, LYLDT1, C14orf180, PRMT2IP, HDIP1, PGBDF, C17orf67, IL40, C19orf12, C19orf25, C1GALT1C1, C1orf105, C1orf122, C1orf174, C1orf198, C1orf210, C1orf35, C1orf56, C1QL2 (PMID 25304211)
- C1QTNF7, C1QTNF9, C1S, C2CD3, C2orf68, C2orf69, C2orf78, C3orf22, MISO1, C3orf70, C5orf47, C5orf52, C6orf118, C6orf132, C6orf136, C9orf152, CA13, CA5B, CA7, CABLES2, CABP7, CACNA1C, CACNA1G, CACNA1H, CACNA2D4, CACNB4, CACNG5, CACNG8, CADM3, CALCOCO2, CALD1, CALHM2, CALHM3, CALHM5, CALM1, CAMK2A, CAMK2B, CAMKK2, CAMP, CAMSAP1, CAMSAP2, CAPN11, CAPN15, CAPN5, CAPS2, CARD18, CARMIL1, CARS2, CASKIN1, CASP8, CASQ1, CASQ2, CASTOR1, CASZ1, CBFA2T2, CBFA2T3, CBFB, CBLL1, CBR4, CBS, CBX4, CBY2, CC2D2A, CCDC106, CCDC137, CCDC144A, CCDC154, CCDC158, CCDC163, CCDC177, CCDC178, CCDC25, CCDC47, CCDC57, CCDC6, CCDC60, CCDC83, CCDC85C, CCDC88B, CCDC88C, CCDC89, CCDC91, CCHCR1, CCKAR, CCL14, CCL20, CCL24, CCL5, CCR2, CCSER1, CCT8L2, CD109, CD2AP, CD3E, CD58, CD59, CD72, CD8A, CD9, CDC14B, CDC16, CDC25C, CDC26, CDC42, CDC42BPA, CDC42BPB, CDCA3, CDCA7L, CDCP2, CDH24, CDH26, CDH3, CDH4, CDHR5, CDK19, CDK2, CDK3, CDK4, CDK5, CDK5RAP1, CDK6, CDKN1B, CDKN1C, CDRT15, CDYL, CEACAM19, CEBPG, CELA2A, CELF1, CELF4, CELSR3, CENPF, CENPM, CEP104, CEP131, CEP164, CEP250, CEP350, CEP63, CEP68, CEP72, CERK, CERS4, CERT1, CES4A, CES5A, CFAP141, CFAP221, CFAP263, CFAP299 (PMID 25304211)
- CFAP54, CFAP65, CFAP74, CHAD, CHAF1A, CHCHD2, CHCHD4, CHCT1, CHFR, CHID1, CHMP6, CHRM3, CHRNA1, CHRNA4, CHST12, CIAO3, CIBAR1, CIBAR1P2, CIITA, CINP, CIPC, CIT, CITED2, CKAP4, CLASP1, CLDN18, CLEC12B, CLEC16A, CLEC3B, CLEC4D, CLIC1, CLIC5, CLMN, CLN8, CLNK, CLPP, CLPTM1L, CLRN3, IFT38, CLUH, CLXN, CMBL, CMKLR2, CMPK2, CMSS1, CMTR2, CNGA3, CNIH2, CNOT1, CNOT10, CNOT9, CNST, CNTNAP2, COA1, COG1, COL11A2, COL17A1, COL18A1, COL21A1, COL22A1, COL23A1, COL24A1, COL26A1, COL27A1, COL4A1, COL4A2, COL5A1, COL6A3, COL6A4P2, COLGALT1, COLGALT2, COQ2, COQ4, CORIN, CORO1A, CORO1B, CORO1C, CORO7, COX10, COX6B1, CPA6, CPEB3, CPLX2, CPNE3, CPNE4, CPNE7, CRACD, CRCP, CREBBP, CRELD1, CRHR2, CRISP2, CROCC, CROCCP3, CRTAM, CRTAP, CRYAA, CRYBB1, CRYBB3, CRYGC, CRYL1, CSAD, CSE1L, CSF1, CSMD3, CSNK1D, CSNK1G2, CSPG4, CST13P, CST9, CTBP1, CTBP1-DT, CTBP2, CTC1, CTCFL, CTDP1, CTDSP2, CTDSPL, CTF1, CTR9, CTTN, CUL2, CUTA, CUX1, CUX2, CUZD1, CXADR, CXXC1, CYC1, CYCS, CYFIP1, CYMP, CYP11A1, CYP1B1, CYP26B1, CYP27A1, CYP2U1, CYP46A1, CYP51A1, CYP8B1, CYRIB, D2HGDH, DAXX, DAZAP1, DAZL, DBX1, DCAF7, DCAF8L2, DCANP1, DCLK2 (PMID 25304211)
- DCLRE1B, DCPS, DCTN6, DDB2, DDX10, DDX11, DDX19B, DDX27, DDX31, DDX39B, DDX43, DDX52, DECR2, DEF6, DEFB123, DENND1A, DENND2B, DENND2C, DENND3, DGAT1, DGCR6, DGKD, DHCR7, DHDDS, DHFR, DHODH, DHRS4, DHX32, DHX58, DHX8, DICER1, DIP2C, DIPK2A, DIRC1, DIRC3, DKK3, DLC1, DLG3, DLG5, DLGAP2, DLGAP4, DLK1, DLL3, DMBT1, DMTF1, DNA2, DNAAF11, DNAH10, DNAH17, DNAH7, DNAH8, DNAI2, DNAJC14, DNAJC16, DNAJC21, DNAJC5, DNAJC6, DNASE2, DND1, DNER, DNM1P35, DNM3, DNMBP, DNMT1, DOCK2, DOCK5, DOLPP1, DPH7, DPP6, DPP8, DPP9, DPT, DPY19L2P1, DRC8, DRGX, DROSHA, DSC3, DSCR8, DSG1, DTD2, DUSP14, DUXA, DVL3, DYM, DYNC1H1, DYNC1I2, DYNC2I2, DYNC2LI1, DYNLT4, DYRK1B, DZIP1, E2F6, EARS2, ECD, ECHS1, ECI1, EDAR, EDDM3B, EDF1, EEA1, EEF1AKMT3, EEF1B2, EEF1G, EEF2K, EEFSEC, EEPD1, EFCAB5, EFCAB7, EFCAB8, EFCAB9, EFNA3, EFNA5, EGFL8, EGFLAM, EGR2, EHBP1L1, EHD1, EHMT2, EIF2AK3, EIF2B3, EIF4A2, EIF4ENIF1, EIPR1, ELAC1, ELAC2, ELAVL3, ELL, ELL3, ELOC, EMILIN2, EMX1, EMX2OS, ENGASE, ENTPD1, ENTPD6, ENTREP2, EPB41, EPC2, EPCAM, EPHA1, EPHA10, EPHA2, EPHB2, EPHB3, EPHB4, EPM2AIP1, EPN1, EPS8L2, ERAL1, ERBB4 (PMID 25304211)
- ERC2, ERCC6L2, ERCC6L2-AS1, ERGIC1, ERGIC3, ERI2, ERLIN2, ERMAP, ERN2, ESRRG, ESYT2, ETFB, ETFDH, ETFRF1, EVA1A, EVI5, EVX1, EVX2, EXD3, EXOC2, EXOC3, EXOC3L2, EXOC4, EXOC6, EXOSC5, EXT1, EXTL1, EYA3, EYA4, EYS, EZR, F3, FAAH, FAAP20, FABP4, FABP6, FADS6, FAF2, FAM107B, FAM133B, FAM149A, FAM161B, FAM162B, FAM171A1, FAM171B, FAM177B, FAM178B, FAM181A-AS1, FAM185A, FAM20C, FAM241A, FAM25A, FAM3A, FAM3B, FAM43A, FAM53A, FAM53B, FAM53C, SACK1D, SACK1H, FAM9A, FANCA, FANCC, FANCD2OS, FANCF, FAS, FASN, FAT4, FBF1, FBH1, FBLN2, FBRSL1, FBXL18, FBXL19, FBXL6, FBXL7, FBXL9P, FBXO31, FBXO32, FBXW12, FBXW2, FBXW8, FBXW9, FCAMR, FCF1, FCHO2, FCHSD2, FCRLB, FCSK, FDXR, FER, FERMT3, FES, FGA, FGD4, FGF1, FGF10, FGF13, FGF2, FGF9, FGFBP1, FGFBP3, FGFR1OP2, FGFR3, FGFRL1, FGGY, FHDC1, FHIP1A, FHIT, FHOD1, FIG4, FIGN, FIP1L1, FKBP9, FKBPL, FLNB, FMN1, FMN2, FMNL3, FNDC3B, FNTA, FOXD3, FOXI2, FOXI3, FOXK1, FOXK2, FOXN3, FOXP1, FOXP4, FOXR1, FOXRED1, FPR2, FRAT2, FRMD5, FRMPD2, FTH1P3, FTL, FTSJ1, FUBP1, FUOM, FURIN, FUT4, FUT8, FXR1, FYB1, FYN, FZD3, FZR1, GABARAPL3, GABBR1 (PMID 25304211)
- GABBR2, GABRA1, GAD2, GAK, GAL3ST2, GAL3ST4, GALK1, GALK2, GALNT15, GALNT17, GALNT3, GALNT5, GALNT7, GALNT9, GALNTL6, GART, GAS2L1, GAS7, GATA4, GATA5, GBP3, GBP6, GCDH, GCFC2, GCH1, GCNT4, GDI2, GDPD1, GET1, GET4, GFAP, GFI1, GFOD1, GFOD2, GFPT2, GFRA1, GGACT, GGPS1, GHRL, GIMAP7, GINS2, GJA4, GJA8, GJA9, GJB3, GJB7, GLDN, GLE1, GLI2, GLI3, GLIPR1, GLIS2, GMEB2, GMPR, GNAL, GNAO1, GNB1, GNE, GNG7, GNGT1, GNL1, GNL3, GNPDA2, GOLGA2P5, GOLGA3, GOLGA4, GOLPH3, GP2, GP9, GPANK1, GPAT4, GPC6, GPCPD1, GPD2, GPKOW, GPN2, GPR137, GPR137B, GPR148, GPR150, GPR155, GPR180, GPR39, GPR63, GPRIN3, GPT, GRAMD1A, GRAMD4, GRB10, GRB14, GREB1, GRID2, GRIK3, GRIN2D, GRK5, GRM2, GRM6, GRXCR1, GSE1, GSTM2, GSTM3, GSTM4, GSTT1, GTF2A1, GTF2F2, GTF2H2C, GTF3C4, GUCY2C, GUK1, H1-6, H1-7, H1-8, H2AC13, H2AC19, H2AC4, H2AC6, H2BC1, H3-3B, H4C11, H4C12, H4C5, H4C7, HACD2, HAGHL, HAO2, HAPLN2, HAUS7, HCFC1, HCG18, HCG27, HCRT, HCRTR1, HDAC4, HDAC5, HDDC2, HDGFL1, HDHD5, HEATR4, HECW1, HEG1, HELZ, HEMGN, HENMT1, HERC2, HERC2P4, HEXIM2, HGD, HGF, HGFAC, HHAT (PMID 25304211)
- HIC2, HIGD1A, HIP1, HIPK1, HIPK4, HIVEP3, HJURP, HK1, HLA-C, HLA-DMB, HLCS, HMGA2, HMGB1P1, HMGB2, HMGXB3, HNRNPA1, HNRNPM, HNRNPR, HOMER1, HOMER3, HOTAIR, HOXB3, HOXB4, HOXD1, HP1BP3, HPCAL1, HRAS, HSD17B2, HSD17B4, HSD17B7, HSDL1, HSP90AA1, HSPA12A, HSPA1B, HSPA1L, HTATSF1, HTR2A, HTR3B, HUS1, HYAL1, IBA57, ICA1, ICAM2, ICE1, ICE2, IDH1, IDH2, IDH3A, IER3, IFI27L1, IFI27L2, IFI44L, IFITM1, IFNAR2, IFNGR2, IFT122, IFT140, IFT22, IFT46, IFT80, IFT88, IGF1, IGF1R, IGF2BP1, IGFBP3, IGFL4, IGFN1, IGSF11, IGSF21, IGSF9B, IKBKB, IKBKE, IL10RA, IL12RB1, IL15RA, IL16, IL1R1, IL1RAP, IL20RA, IL31, IL4R, INCENP, INF2, INKA2, INPP4A, INPP4B, INPP5A, INSC, INSIG2, INSL6, INTS11, INTS14, INTS6, IP6K2, SNHG14, IQCE, IQCF2, IQUB, IRAG1, IRAK4, IRF2BP1, ISL1, ITFG2, ITGA8, ITGAE, ITGAM, ITGB5, ITIH5, ITM2C, ITPR1, ITPR2, ITPRID1, IVNS1ABP, IWS1, JADE1, JAG2, JAK2, JAK3, JAKMIP3, JAM2, JCAD, JMJD1C, JMJD6, JOSD1, JPH3, JPT2, JSRP1, JUP, KALRN, KANK2, KANK3, KANSL1, KANSL1L, KANSL2, KAT8, KAZALD1, KAZN, KCNA10, KCNA3, KCNAB2, KCNB1, KCNC1, KCNE2, KCNE3, KCNG2, KCNJ10, KCNJ5, KCNK15, KCNK18, KCNK5 (PMID 25304211)
- KCNK7, KCNMA1, KCNQ1, KCNQ2, KCNQ3, KCNQ4, KCNT1, KCTD1, KCTD15, KCTD20, KCTD6, KDM2B, KDM4B, KDM5C, KIAA0232, KIAA0825, KIAA0930, KIF15, KIF23, KIF26B, KIF4A, KIF6, KIF7, KIFAP3, KIFC1, KIFC3, KIRREL2, KLC1, KLC4, KLF12, KLF13, KLF17, KLHDC1, KLHDC4, KLHDC8A, KLHL1, KLHL17, KLHL21, KLHL29, KLHL32, KLK4, KPNA1, KPTN, KRT1, KRT18, KRT38, KRT71, KRT74, KRT75, KRTAP9-3, L3MBTL2, LAIR2, LAMB1, LAPTM5, LCE2B, LCP1, LCT, LDB1, LDLR, LDLRAP1, LENG8, LEPR, LGALS7, LGALS9, LHFPL4, LHX8, LIG1, LILRB1, LIMCH1, LIMD1, LIMD2, LINC00240, LINC00261, LINC00305, LINC00473, LINC00482, LINC02878, LINC02910, LINC02914, LINGO3, LIPC, LIPH, LIPT1, LITAF, LMF1, LMNA, LMNTD1, LMNTD2, LMOD2, LNPEP, LNX1, LONP2, LPAR3, LPAR6, LPCAT1, LRCH3, LRCH4, LRMDA, LRP1, LRP4, LRP5, LRP5L, LRP8, LRPPRC, LRRC1, LRRC20, LRRC3B, LRRC56, LRRC58, LRRC61, LRRC75A, LRRC8B, LRRCC1, LRRIQ4, LRRK1, LRRN1, LRRN2, LSAMP, LSM10, LSM2, LSM4, LSP1, LST1, LTBP1, LTBP2, LVRN, LY6D, LY86, LY9, LYPLA1, LYRM1, LYSMD2, LZTFL1, MACF1, MACIR, MACROH2A1, MAD1L1, MAD2L1, MAEA, MAEL, MAGEL2, MAGI1, MAGI2, MALAT1, MAML2, MAN2A1, MAOA, MAP2, MAP2K5, MAP2K6 (PMID 25304211)
- MAP3K1, MAP3K4, MAP3K8, MAP4, MAP4K5, MAP7D1, MAPK1, MAPK14, MAPK3, MAPK7, MAPT, MARCHF1, MARCHF6, MARCHF8, MARK2, MARVELD3, MAST1, MAST4, MASTL, MAT1A, MATN2, MATN3, MAVS, MBD2, MBD3L1, MCF2, MCF2L, MCM3AP-AS1, MCM8, MCPH1, MCU, MDC1, MDM2, MDP1, MDS2, ME3, MECOM, MED10, MED12L, MED14, MED16, MED26, MED6, MED9, MEF2C, MEG3, MEGF11, MEGF6, MEGF8, MEI1, MEIS1, METTL21A, METTL22, METTL3, MFHAS1, MGA, MGARP, MGMT, MGRN1, MIA, MIA3, MIB2, MICA, MICALL2, MICB, MID1IP1, MINDY4, MIR1180, MIR1-1HG, MIR1205, MIR1256, MIR1283-1, MIR1307, MIR138-2, MIR141, MIR1910, MIR1915HG, MIR2052, MIR320B1, MIR3667HG, MIR372, MIR499A, MIR519A1, MIR525, MIR527, MIR548B, MIR548H4, MIR548N, MIR580, MIR7-3HG, MIR9-3, MIR940, MISP, MKLN1, MLC1, MLEC, MLF2, MLLT1, MLLT10, MLLT6, MMADHC, MMEL1, MMP16, MMP17, MMP19, MMP27, MMP28, MOB2, MOG, MORC4, MORN3, MOSMO, MPC1, MPG, MPHOSPH10, MPP7, MPV17L, MRAP, MRPL16, MRPS17, MRPS31, MSH5, MSI2, MSL1, MSL3B, MSRA, MT1M, MTA1, MTA3, MTCL2, MTF2, MTFP1, MTHFD1L, MTIF2, MTMR12, MTMR9, MTOR, MTUS2, MUC1, MUC6, MUL1, MUTYH, MVB12A, MVP, MXRA7, MYBPC1, MYCBPAP, MYH10, MYH11, MYH13 (PMID 25304211)
- MYH14, MYH3, MYH7B, MYL11, MYL4, MYL9, MYO18A, MYO1A, MYO1D, MYO1E, MYO3B, MYO5A, MYO5C, MYO7A, MYO9B, MYOCD, MYOZ3, MYRF, MYRIP, MYT1L, MZF1, N4BP2L1, NAA20, NAA35, NAA60, NADK, NADK2, NALF1, NAP1L4, NAPSB, NARS2, NAT10, NAV2, NAXD, NBPF1, NUCLEOLIN, NCLN, NCOR2, NDC80, NDEL1, NDUFAF5, NDUFB11, NEBL, NECAB3, NECTIN3, NECTIN4, NEDD4, NEDD4L, NEIL1, NEIL2, NEK4, NELFA, NELFB, NELFE, NEU1, NEURL4, NEUROG1, NFASC, NFATC1, NFATC2, NFIC, NFIX, NFKBIZ, NFRKB, NFYA, NGDN, NGEF, NHERF4, NHP2, NHSL2, NHSL3, NIBAN2, NINJ2, NIPSNAP3B, NKAIN2, NKD1, NKD2, NKTR, NLGN1, NLK, NLRC3, NLRC4, NLRC5, NLRP12, NLRP3, NLRP7, NMT2, NOBOX, NOC2L, NOMO2, NOP14-AS1, NOS1AP, NOS2, NOSTRIN, NOTCH4, NPHP4, NPM1, NPNT, NPRL3, NPTX2, NR2E1, NR5A2, NRBF2, NRF1, NRG1, NRP2, NRXN1, NRXN2, NSD2, NSD3, NSMCE3, NSMF, NSUN2, NSUN3, NSUN4, NT5C2, NT5DC3, NT5M, NTRK1, NTRK3, NUAK1, NUAK2, NUB1, NUBPL, NUCKS1, NUDCD1, NUDT6, NUP93, NUTF2, NVL, NWD1, NXN, NXNL2, OAZ3, OBI1, OBSCN, OCA2, OCLN, OCRL, ODAD1, OLAH, OLFM1, OLFML1, OMP, OOSP2, OPCML, OPN5, OPTN, OR10G7, OR10V1 (PMID 25304211)
- OR11A1, OR1A2, OR1M1, OR2A12, OR2J2, OR2L3, OR4D6, OR52B2, OR52H1, OR52W1, OR5A2, OR5V1, OR5W2, OR6F1, OR6P1, OR7A10, OR7E24, OR8H1, OR8I2, ORAI2, ORC4, ORMDL3, OSBPL5, OSCP1, OSGEP, OSGEPL1, OTOF, OTOP1, OTX1, OTX2-AS1, OXCT1, P2RX4, PABPC1, PABPC1L, PACRG, PACSIN1, PAG1, PAIP2, PAK2, PALS1, PANK2, PAOX, PAPOLA, PAQR6, PARD3, PARD6G, PARL, PARP11, PARP12, PARVB, PATE2, PAX1, PBLD, PBX2, PBX4, PCBP2, PCBP3, PCDH15, PCDH9, PCDHGA4, PCED1B, PCF11, PCGF3, PCLO, PCNT, PCNX1, PCOTH, PCSK6, PCYT2, PDCD10, PDCD2L, PDE4D, PDE4DIP, PDE6A, PDE6B, PDE6D, PDE7A, PDE7B, PDE8A, PDF, PDLIM1, PDLIM3, PDPR, PDZD2, PEA15, PECAM1, PEDS1, PELI2, PEX14, PEX19, PEX5, PFAS, PFDN2, PFDN5, PFKFB3, PGAP2, PGAP6, CPQ, PGK1, PGLYRP2, PGP, PGS1, PHC2, PHF20L1, PHF23, PHYH, PI4KA, PIAS1, PIBF1, PICK1, PIDD1, PIEZO1, PIGB, PIGG, PIGV, PIK3C2G, PIK3R3, PIN4, PIP4K2A, PIP5K1A, PIPOX, PITHD1, PITPNC1, PITPNM2, PKD1, PKDREJ, PKIA, PKIB, PKLR, PKN1, PKNOX2, PLA2G4C, PLA2G4D, PLA2G6, PLAGL1, PLCD1, PLCE1, PLCG1, PLD1, PLEC, PLEKHA5, PLEKHA6, PLEKHG3, PLEKHG6, PLEKHJ1, PLOD1, PLOD3, PLPP3, PLS1, PLTP (PMID 25304211)
- PLXNA2, PLXNB2, PLXNC1, PMF1, PMS2P3, PMVK, PNKP, PNMA1, PNO1, PNPLA6, PNPLA7, PODN, POFUT2, POLD1, POLG, POLN, POLR1D, POLR2G, POLR2H, POLR3B, POLR3D, POM121, POTEF, POU2AF2, POU5F1, PPAN, PPARGC1B, PPFIA1, PPFIA3, PPFIA4, PPFIBP2, PPHLN1, PPID, PPIL2, PPM1D, PPM1G, PPP1R10, PPP1R13B, PPP1R13L, PPP1R14A, PPP1R14C, PPP1R16B, PPP1R21, PPP2CB, PPP2R3A, PPP2R5C, PPP5C, PPT2, PPTC7, PRAG1, PRAMEF20, PRAMEF22, PRDM15, PRDM16, PRDM6, PRDX1, PREPL, PRKACG, PRKAG1, PRKAG2, PRKAR1B, PRKAR2B, PRKCA, PRKCB, PRKCE, PRKCQ, PRKCZ, PRKD1, PRKN, PRKRA, PRMT6, PRMT8, PROCR, PROM2, PROZ, PRPF31, PRR16, PRR5-ARHGAP8, PRR5L, PRRC2A, PRRC2B, PRRG1, PRRT1, PRSS8, PRTFDC1, PRXL2A, PSD3, PSG9, PSMA3, PSMB6, PSMC2, PSMD1, PSMD8, PSORS1C1, PTCH1, PTGES2, PTGR3, PTGS2, PTH, PTH1R, PTK2B, PTP4A1, PTPN22, PTPN6, PTPN9, PTPRE, PTPRG, PTPRJ, PTPRN2, PTPRS, PTPRU, PTTG2, PTX4, PUF60, PUM1, PUS1, PVT1, PWWP3A, PYROXD2, PYY, QKI, QRICH2, QTGAL, QTRT1, QTRT2, R3HDM2, RAB11FIP2, RAB11FIP3, RAB27A, RAB2A, RAB34, RAB37, RAB3C, RAB40C, RABGAP1L, RABL6, RACK1, RAD51, RAD51B, RAD54L, RADIL, RADX, RALGAPA2, RALGPS1, RALYL, RAMP1, RAP1A, RAP1GAP2, RAPGEF1, RAPGEF6 (PMID 25304211)
- RASA2, RASA3, RASAL1, RASAL2, RASGEF1C, RASGRP3, RASIP1, RASSF1, RASSF6, RBFOX3, RBM12B, RBM19, RBM33, RBM38, RBM42, RBM44, RBM45, RBM47, RBM4B, RBM5, RBPJ, RBPMS, RCBTB1, RCC2, RCCD1, RCHY1, RD3, RDH14, RECQL, REEP3, REG1CP, REG4, RELCH, RERE, RETREG3, RFC1, RFLNA, RFNG, RFX5, RGL2, RGMA, RGMB, RGPD2, RGS17, RGS5, RGS7, RGS8, RGSL1, RHBDD1, RHBDD3, RHEBL1, RHOBTB1, RHOG, RHOJ, RHOXF1, RIC3, RIC8A, RIMBP2, RIN1, RINT1, RIOK3, RIPK3, RIPOR1, RMND5B, RNASE13, RNASE9, RNASEH2B, RNASEL, RNF125, RNF130, RNF157, RNF170, RNF175, RNF180, RNF186, RNF187, RNF19A, RNF213, RNF216, RNF220, RNF34, RNF44, RNF5P1, RNF7, RNF8, RNFT2, RNPS1, RO60, ROBO1, ROBO3, ROBO4, ROCK1, ROR1, RORA, RPA1, RPA3, RPE65, RPF1, RPL13AP5, RPL23AP82, RPL29P2, RPL3, RPL30, RPL31, RPL32, RPL36, RPL41, RPL7, RPS10, RPS15AP10, RPS6KA2, RPTOR, RPUSD3, RREB1, RRN3, RRN3P3, RSPH9, RSPO4, RTCA, RTKN, RTN1, RTN4R, RUFY1, RUFY2, RUNX2, RUNX3, RUSF1, RWDD1, RXRB, RYR2, RYR3, S100A11, S100A13, S100A7A, S100PBP, S100Z, SAAL1, SAMD3, SAP25, SART1, SART3, SBF1, SBF2, SBK2, SBNO2, SCAMP5, SCAP, SCAPER, SCARA5, SCARB1 (PMID 25304211)
- SCARF1, SCARF2, SCARNA20, SCARNA6, SCGN, SCHIP1, SCN1A, SCNM1, SCNN1A, SCNN1G, SCO1, SCRIB, SCRN2, SCUBE2, SCUBE3, SDC1, SDHAF3, SDHB, SDK1, SEC14L4, SEC23B, SEC61A1, SECISBP2, SELENOI, SELENOW, SEMA3A, SEMA4B, SEMA4C, SEMA5A, SENP1, SEPTIN11, SEPTIN12, SEPTIN8, SERAC1, SERGEF, SERPINH1, SERTAD4, SETD1B, SETD3, SF3B4, SFRP2, SFRP5, SGCE, SGK2, SGK3, SGMS1, SGO2, SGSH, SH2B1, SH2B2, MNMIP1, SH3KBP1, SH3RF1, SH3RF3, SHANK2, SHANK3, SHC2, SHISA3, SHISA9, SHROOM3, SIAH2, SIK2, SIK3, SIL1, SIMC1, SIPA1L3, SKA1, SKI, SKIC2, SKIC3, SKP2, SLC10A4, SLC12A3, SLC12A7, SLC13A3, SLC16A14, SLC17A1, SLC19A1, SLC1A5, SLC20A2, SLC22A11, SLC22A12, SLC22A13, SLC22A17, SLC22A23, SLC23A2, SLC24A4, SLC24A5, SLC25A17, SLC25A19, SLC25A20, SLC25A24, SLC25A25, SLC25A29, SLC25A33, SLC25A34, SLC25A36, SLC25A46, SLC26A11, SLC28A2, SLC29A1, SLC29A2, SLC2A7, SLC2A9, SLC30A3, SLC30A5, SLC30A6, SLC32A1, SLC38A10, SLC39A11, SLC39A4, SLC39A9, SLC43A1, SLC44A2, SLC45A1, SLC45A4, SLC47A1, SLC49A3, SLC4A2, SLC4A4, SLC4A5, SLC52A1, SLC66A1, SLC67A1, SLC67A2, SLC68A1, SLC6A19, SLC6A20, SLC6A6, SLC6A9, SLC71A2, SLC7A11, SLC7A14, SLC7A5, SLC7A8, SLC8A1, SLC9A1, SLC9A3, SLC9A7, SLCO1B3, SLCO3A1, SLF1, SLIT3, SLMAP, SMAD4, SMAD7, SMARCA4, SMCR8, SMIM8, SMN2 (PMID 25304211)
- SMNDC1, SMPD4, SMPDL3B, SMTNL2, SMURF1, SMYD3, SMYD5, SNCA, SND1, SNHG28, SNHG32, SNIP1, SNORA2A, SNORA69, SNORA70B, SNORA71E, SNORD109B, SNORD115-11, SNORD115-15, SNORD115-5, SNORD115-6, SNORD41, SNORD7, SNTB1, SNTG1, SNTG2, SNX15, SNX32, SNX8, SOHLH1, SORBS1, SORCS2, SORL1, SOWAHB, SOWAHD, SOX2-OT, SP100, SP110, SP8, SPACDR, SPARC, SPARCL1, SPATA2, SPATA20, SPATA31F2P, SPC25, SPDYC, SPEG, SPEN, SPG7, SPHK1, SPIC, SPICE1, SPIDR, SPIN2B, SPINK1, SPINK13, SPIRE2, SPMIP7, SPMIP8, SPPL2B, SPRR3, SPRY2, SPRYD3, SPSB3, SPSB4, SPTBN1, SPTBN2, SQSTM1, SRC, SRGAP1, SRI, SRPK2, SRRM2, SRRM3, SRSF11, SSMEM1, SSU72, SSX9P, ST20, ST20-AS1, ST3GAL1, ST3GAL2, ST3GAL3, ST3GAL5, ST6GALNAC5, ST7L, ST8SIA5, STAC3, STARD4, STARD7, STAT3, STBD1, STEAP3, STIM2, STING1, STK11, STK17B, STK38L, STK39, STK40, STMN3, STRIP2, STRN4, STX10, STX12, STX1A, STX3, SUCLA2, SUCLG1, SUGT1P1, SULF1, SULT2B1, SULT6B1, SUMO1P1, SUMO3, SUPT6H, SV2C, SVIL, SWT1, SYBU, SYCE2, SYCP1, SYCP3, SYDE2, SYNE1, SYNE3, SYNGR1, SYNM, SYNPO, SYNPO2L, SYPL1, SYT12, SYT3, SYT5, SYT7, SYVN1, TAB2, TAC3, TAC4, TACC2, TACC3, TACO1, TAF15, TAF1L, TAF4, TAF6, TAF7, TAFA5, TAL2 (PMID 25304211)
- TANC2, TAP2, TAPBP, TARBP1, TARM1, TAS1R1, TAS2R31, TASOR, TBC1D14, TBC1D16, TBC1D22A, TBC1D24, TBC1D2B, TBCD, TBCK, TBL1XR1, TBL3, TBX2, TBXA2R, TBXT, TCEA2, TCEA3, TCEAL2, TCF12, TCF3, TCIRG1, TCL6, TCOF1, TDRD9, TEAD1, TEAD3, TECPR2, TECR, TEKT5, TELO2, TENM2, TERB1, TERT, TET2, TEX14, TEX264, TEX55, TFAMP1, TFB1M, TFDP3, TG, TGFB1, TGFB3, TGFBI, TGFBR2, THAP3, THEM5, THG1L, THNSL2, THRB, THSD4, THSD7B, TIAL1, TIFA, TIMM10, TIMM44, TIMM8B, TIMP2, TJAP1, TJP3, TKTL2, TLCD5, TLDC2, TLE2, TLE3, TM2D1, TM4SF19, TM6SF1, TMCC2, TMEFF2, TMEM101, TMEM106C, TMEM115, TMEM116, TMEM132C, TMEM135, TMEM161A, TMEM168, TMEM181, TMEM184A, TMEM201, TMEM214, TMEM218, TMEM248, TMEM263, TMEM270, TMEM273, TMEM31, TMEM59L, TMEM63B, TMEM63C, TMEM74B, TMEM80, TMEM86A, TMEM86B, TMUB1, TNC, TNFAIP8, TNFRSF10D, TNFRSF1B, TNFSF10, TNFSF13B, TNK2, TNNC2, TNNI2, TNNT2, TNP2, TNRC18, TNS1, TNXB, TOLLIP, TOMM6, TONSL, TOPAZ1, TOX2, TP73, TPBG, TPCN1, TPCN2, TPK1, TPM3, TPMT, TPPP2, TPPP3, TRA2B, TRABD2A, TRAF3, TRAF3IP3, TRANK1, TRAPPC9, TRHDE, TRIAP1, TRIB1, TRIM10, TRIM15, TRIM22, TRIM24, TRIM26, TRIM31, TRIM33, TRIM36, TRIM39, TRIM40, TRIM44, TRIM47 (PMID 25304211)
- TRIM51, TRIM54, TRIM6, TRIM60, TRIM65, TRIM9, TRIP4, TRIT1, TRMT9B, TRNP1, TROAP, TRPM2, TRRAP, TSBP1, TSC2, TSC22D4, TSEN54, TSHZ1, TSLP, TSNARE1, TSPAN12, TSPAN13, TSPAN14, TSPAN16, TSPAN5, TSR1, TTC12, TTC23, TTC28, TTLL12, TTPAL, TTR, TUBA4A, TUBB, TUBB1, TUBB6, TUBGCP3, TULP1, TULP2, TUSC3, TXLNB, TXN2, TXNIP, TXNRD1, TYSND1, TYW2, TYW5, U2AF2, UAP1, UBA52, UBD, UBE2E2, UBE2I, UBE2J2, UBE2K, UBE2S, UBE2V1, UBE3C, UBE3D, UBLCP1, UBP1, UBQLN4, UBQLNL, UBR2, UBXN10, UBXN11, UCN3, UGGT1, UGGT2, UGT2A3, ULK1, UMPS, UNC5B, UNCX, UNKL, UPF1, UPF3A, UPF3B, UPP1, UPP2, UQCC4, UQCC6, USF3, USP20, USP32, USP36, USP40, USP43, USP45, USP47, USP5, USP7, UTS2B, UVRAG, VAC14, VAMP3, VAPA, VARS1, VARS2, VAT1, VAV2, VAV3, VAX2, VCPIP1, VENTXP7, VGLL4, VHL, VIRMA, VNN2, VPS13B, VPS13C, VPS13D, VPS26B, VPS52, VPS54, VPS72, VSTM2A, VSTM4, VTI1A, VWA1, VWA2, VWA3B, VWA7, VWA8, VWF, WARS2, WASH2P, WDFY2, WDFY3, WDR11, WDR19, WDR20, WDR26, WDR27, WDR36, WDR37, WDR47, WDR48, WDR49, WDR5, WDR55, WDR59, WDR6, WDR72, WDR81, WDR82, WDR87, WDR88, WDR90, WDR97 (PMID 25304211)
- WFDC1, WFDC11, WFDC2, WHAMMP3, WIPF1, WIPF3, WIZ, WLS, WNK1, WNT11, WNT16, WNT2B, WNT8A, WWOX, WWTR1, XDH, XKR4, XPO4, XXYLT1, XYLT1, XYLT2, YES1, YIPF1, YIPF3, YJU2, YKT6, YWHAG, ZBTB20, ZBTB22, ZBTB25, ZBTB4, ZBTB44, ZBTB45, ZBTB46, ZBTB49, ZBTB7A, ZBTB8A, ZC3H12A, ZC3H3, ZC3H4, ZC3H6, ZCCHC14, ZDHHC11, ZDHHC14, ZDHHC3, ZDHHC5, ZDHHC7, ZEB1, ZFAND3, ZFAND4, ZFAS1, ZFAT, ZFHX4, ZFP41, ZFPM1, ZFR, ZFR2, ZFTRAF1, ZFYVE1, ZFYVE28, ZHX2, ZKSCAN7, ZMIZ1, ZNF10, ZNF133, ZNF143, ZNF146, ZNF169, ZNF195, ZNF197, ZNF2, ZNF211, ZNF212, ZNF217, ZNF229, ZNF236, ZNF248, ZNF254, ZNF276, ZNF280C, ZNF311, ZNF321P, ZNF322P1, ZNF324, ZNF324B, ZNF326, ZNF343, ZNF346, ZNF365, ZNF366, ZNF384, ZNF385B, ZNF414, ZNF417, ZNF419, ZNF429, ZNF436, ZNF444, ZNF445, ZNF486, ZNF512, ZNF512B, ZNF516, ZNF517, ZNF527, ZNF551, ZNF552, ZNF560, ZNF562, ZNF574, ZNF587, ZNF594, ZNF598, ZNF605, ZNF606, ZNF608, ZNF609, ZNF610, ZNF611, ZNF627, ZNF648, ZNF655, ZNF660, ZNF665, ZNF677, ZNF684, ZNF689, ZNF692, ZNF70, ZNF713, ZNF721, ZNF76, ZNF777, ZNF781, ZNF787, ZNF821, ZNF827, ZNF837, ZNF845, ZNF876P, ZNHIT3, ZNRF4, ZP3, ZSCAN10, ZSCAN31, ZSWIM4 (PMID 25304211)
- ADAMTSL4, ANKS3, CA12, DHX16, DNAH1, PRPF8 (PMID 32603190)
- ADGRB2, CD1B, SGCZ, ZMYND19 (PMID 37392895)
- HLA-DRB5, IFNG, TLR10 (PMID 27838757)

Arsenic affects the expression of mRNA:
- ABHD17A, ADGRG1, AHCTF1, ALOX5, ANKRD10, ANXA2, AP3D1, APBB1, APC2, ARIH2, ARMH3, ATL3, ATP2B4, ATP5MC1, ATXN1, AUTS2, BABAM2, BAG3, BTN3A3, C10orf67, C2CD3, C6orf62, CA6, CCDC59, CD247, CD69, CDADC1, CDC42, CDCP1, CDH16, CEL, CENPL, CEP72, CFL1, CHD2, CHLSN, CHML, CMTM8, CPEB4, CYP2E1, DCAF7, DHRS3, DRC8, DYNC2I2, DYNLL2, EIF4EBP2, EPB41L3, ERBIN, ERMP1, ERN2, EXOC8, F2R, FAM117B, FAM53C, FBXL5, FBXO3, FBXO32, FCRL1, FXYD2, GALNT10, GBP5, GCN1, GRPEL1, GTPBP3, GUCA1B, HAPLN2, HAUS3, HLA-DPA1, HLA-DQA1, HLA-DQB1, HLA-DRB1, HSPA13, HSPA9, ICAM1, IFRD1, IGLV1-44, IGSF6, IL2RB, ING3, ISCA1, ITGA7, JMJD6, KBTBD8, KCNH2, KCNK17, KIR2DL1, KIR2DL2, KIR2DL3, KIR2DL4, KIR2DL5A, KIR2DS1, KIR2DS5, KIR3DL1, KIR3DL2, KIR3DL3, KLHL15, KLRF1, KLRK1, KPNA2, LINC03124, LMF1, LRIG1, MALT1, MATK, MEF2C, MEX3C, MLC1, MMS19, MRAS, MTG2, MXD3, NCAM1, NCF1, NFATC3, NHERF1, NMD3, NR1D2, NRIP3, NTMT1, NUAK2, NUP210, NUP58, OSBPL5, OTULIN, PARP10, PCIF1, PDE4C, PLA2G5, PLAC9, PLEKHF1, PLEKHG3, PPARA, PPP2R1A, PRF1, PRKD2, PSMD14, PTX3, RAC2, RANBP6, RASAL2, RBMS1, REEP2, RGCC, RGS1, RHEBL1, RIMKLB, RNF13, RNF216, RPP25, S1PR4 (PMID 18414638)
- SARDH, SBF1, SDE2, SEPTIN9, SH2D1B, SH2D3C, SIDT2, SLC11A2, SLC44A2, SLC6A13, SLC6A6, SMARCC1, SNORA74A, SNU13, SOCS3, SORL1, SOS1, SPRN, SPSB1, SSH1, SSRP1, STAM, STAT2, STK17B, SYNJ2, TAGAP, TAGLN, TAL1, TCTN3, TESK2, THAP11, TIGD1, TLE5, TMC8, TMEM185A, TOMM40, TP53, TP53I11, TPSB2, TTC7A, VAMP5, VASH1, VEGFB, VEPH1, WDR26, WNT10A, YPEL1, ZBTB10, ZBTB25, ZEB2, ZFC3H1, ZNF500, ZNF579, ZNF771 (PMID 18414638)
- AIRE, C7, C9, CCL26, CD1A, CEACAM6, CTSG, EGR1, GBP1, GP1BB, ICAM5, IGF2R, IL17A, IL18RAP, ITLN2, LAG3, LILRA6, MME, MUC1, NOD2, PIGR, PLAU, PPARG, SERPING1, THY1, TNFSF11 (PMID 28793237)
- ABCC1, ACKR3, APEX2, ATF2, ATP6V0C, BID, BTG2, ERCC1, FASN, GPX1, HSPA12A, IL6, MT2A, SLC2A4, TJAP1 (PMID 33736254)
- CERK, GAK, HDAC4, KCNQ1, MALAT1, PGAP2, PPTC7, PTPRE, RNF213, SBNO2, SH2B2, SSU72, TRIB1, ULK1, WDR55 (PMID 25304211)
- ARID5B, CYB561, H6PD, PDGFRB, PER2, SGK1, SLC22A5, ZHX3 (PMID 30746931)
- GLI1, GLI3, HES1, IGFBP6, LGR5 (PMID 28615018)
- HOTAIR, MEG3, PANDAR, TP53COR1 (PMID 26772154)
- MGMT, MSH2, XRCC1 (PMID 17450239)
- NES, SOX1, SOX2 (PMID 37624150)
- MAT2A, MAT2B (PMID 18487201)
- ENPP2 (PMID 23866971)
- ORMDL1 (PMID 35646058)
- PGR (PMID 33047385)
- PRDM6 (PMID 30819207)

Arsenic results in decreased expression of mRNA:
- AKAP9, ATXN7, CCL20, CCL3L3, CCL4, CCRL2, CD44, CD83, CXCL2, CXCL3, GADD45B, GOLGA4, HSPA1B, ID2, IER3, IL1A, IL1B, IL1RN, KCNJ2, MINPP1, N4BP2L2, NDUFB8, NR4A2, PDE4B, PELI1, PFKFB3, PIAS1, PTX3, RFX3, RGS1, RUFY3, SFPQ, SKIL, SOD2, SOX18, SRP68, SSBP1, TAF1D, TNF, TNFAIP6, TNIK, TRA2A, TRAPPC10, UBE2E1, USO1, USP13, ZFAND6, ZNF267, ZNF331 (PMID 16835338)
- ADAMTS2, ANGPT1, BPIFB1, BTNL3, BTNL8, C1QTNF8, CAPN11, CASQ1, CFTR, CNTFR, FAM163B, FBN3, FCER1A, FRMD1, GRIN1, HMCN2, HMOX1, HOXC12, HOXD3, HTRA1, KBTBD12, KCNMB3, KRT20, LRRC26, MEP1A, MUC2, MUC5AC, MYO18B, MYO7B, NQO1, OVOL1, P3H2, PDIA2, PLAC8, PLK5, POU2AF1, PRRG2, PRSS33, PTP4A1, RFLNA, SBK2, SLC51B, SLCO2A1, SRL, SULT2A1, TFF3, TPO, WFIKKN1 (PMID 36861143)
- CD69, DDIT3, DUSP8, HLA-DMA, HLA-DPB1, HLA-DQA2, HLA-DRA, IFNG, IL10, IL12A, IRF1, MIDN, NINJ1, PVT1, REL, RELA, RELB, RHOH, SBDS, TAMALIN, TLR8, TNFAIP3, TNIP1, TNIP2, TP53INP2, WHAMM (PMID 27838757)
- CCL1, CCL18, CCL19, CCL21, CCR1, CCR2, CIDEA, CIDEB, CXCL5, CXCR5, IL10RB, IL11, IL13RA2, IL18R1, LTA, TANK, TGFA, TGFB1, TGFB3, TNFRSF25, TNFSF10, TNFSF8, TNFSF9 (PMID 19962721)
- ABI3BP, ASNS, DIRC3, FOXN1, GJB6, GPC6, KRT75, LEPR, MOXD1, NUPR1, OLFML2A, OSER1-DT, POSTN, RAB3IL1, SHISAL1, SLC7A11, SPON2, SPRR1A, SPRR1B, SPRR2A, SULT1E1 (PMID 38036231)
- BLM, CCNE2, CDKN2B, DDB2, E2F1, E2F2, E2F7, E2F8, IKBKB, NFKB1, PIK3R1, TFDP1, TP53 (PMID 19945496)
- APOA1, APOC3, CD36, CYP2C55, CYP3A11, CYP3A16, CYP3A41A, CYP4A10, EHHADH, HMGCS2, MYOM3, SCD (PMID 36720308)
- ADAM17, CASP4, CASP6, FASLG, KRT18, KRT8, MCL1, SERPINE1, TNFRSF1A (PMID 11134558)
- LIG3, LIG4, PARP1, POLB, PRKDC, TOP2B, XRCC1, XRCC4 (PMID 21332098)
- CCNA2, EGFR, GLI3, IGFBP3, NFIB, PXDN, SSR1 (PMID 31739468)
- ADIPOR1, FOXO1, IL6R, NDUFV3, OGT, PPARA (PMID 31864032)
- EGR3, ESR1, FKBP5, GREB1, TFF1 (PMID 33047385)
- ACHE, CHAT, SLC18A3, SLC5A7 (PMID 37624150)
- ADAP2, MRPL24, MRPS5, SLC7A7 (PMID 28242323)
- DKC1, STN1, TERF2, TERF2IP (PMID 25460668)
- MIR200A, MIR200B, MIR200C, MIR205 (PMID 25586904)
- ADIPOQ, FABP4, SLC2A4 (PMID 36989998)
- CEBPA, CEBPB, PPARG (PMID 23108036)
- ERCC1, ERCC3, ERCC4 (PMID 12569548)
- HIF1A, MAP2K6, SKP2 (PMID 29248574)
- SENP1, SENP6, SENP7 (PMID 38723480)
- CDKN2A, DAPK1 (PMID 23872714)
- MIR1282, MIR4530 (PMID 31359311)
- MT1A, MT2A (PMID 17637929)
- NES, NTM (PMID 25922126)
- PTPN6, STAT3 (PMID 35031324)
- AQP1 (PMID 30746931)
- AS3MT (PMID 32539644)
- BHMT (PMID 18487201)
- DEFB1 (PMID 18511430)
- DNMT1 (PMID 35490796)
- GDF15 (PMID 12773770)
- GSK3B (PMID 29107899)
- HPRT1 (PMID 36178927)
- MIR143 (PMID 26721309)
- NFATC3 (PMID 31822296)
- OGG1 (PMID 20478284)
- PORCN (PMID 28615018)
- RORC (PMID 22617429)
- TP53BP1 (PMID 29161537)

Arsenic results in increased expression of mRNA:
- AFF1, AFF4, APAF1, BCL10, BID, CARD10, CCND2, CSNK2A1, EGFR, GCLC, GCLM, GPX2, GSTM3, GTSE1, HMOX1, IL1A, IL1R1, MALT1, MGST1, NQO1, NRAS, NRG1, PIK3CD, PRDX1, PRDX6, SERPINB5, SERPINE1, SFN, SKP1, SOD2, TGFA, TLR4, TP53INP1, ZCCHC2 (PMID 19945496)
- AKR1B10, AKR1C1, AKR1C2, AKR1C3, CABYR, CD163L1, CIB2, CMTM3, COL9A2, CPS1, CYTH4, DIRAS2, EGF, EPHB6, FCHSD1, GNGT2, GPR173, HAVCR1, KCNIP3, MAGEB2, MMP13, MYH13, NFATC2, NPM2, P2RY6, PGRMC2, RANBP17, RHOBTB3, RPE65, S100A5, SAMD4A, TNF, VIM (PMID 36861143)
- BCL2, C1GALT1C1, CASP10, CASP3, CASP6, CASP8, CYP2U1, DNMT1, FAM43A, FAM50B, FASLG, IL16, IL24, MAF, SNX1, STAT1, STAT2, STAT3, STAT5A, TLR1, TLR10, TLR5, TLR6, TLR7, ZNF200, ZNF696 (PMID 27838757)
- CASP9, CCNA2, CCNE1, CCNG1, CDKN1A, CDKN2D, E2F3, E2F5, EDN2, EDN3, ERCC2, ERCC5, HGF, IL1B, IL6R, KRT1, RAD23A, RFC2, SOD1, TFDP2, TNFSF10, TOP2A, VEGFB (PMID 11134558)
- APLN, ARNT2, ASB9, CXCL10, CYP24A1, DEPP1, FAT3, GPX3, IL33R, LCE1B, MIR210HG, RRAD, SLFNL1 (PMID 38036231)
- ABCB1A, ABCC3, BRCA1, CYP2B10, GSTA1, GSTA2, SLC7A11, UGT1A3, UGT1A6, UGT1A7, UGT2B35 (PMID 36720308)
- DUSP1, EGR1, IER2, JUNB, MIR21, OSM, PTGS2, RNF149, SOCS3, SRSF5 (PMID 18039032)
- ABCC2, GSR, INSR, IRS2, MAPK14, OXSR1, PPARA, TAP1 (PMID 33736254)
- BAG3, BCL6, DEDD2, JUN, MCL1, OSGIN1, TNFRSF10D, UCA1 (PMID 29248574)
- CAMK2D, IP6K2, PTHLH, SQSTM1, TGFBR1, TNFRSF10B (PMID 31739468)
- CCL2, CD14, CXCL1, CXCL2, IL6, MMP1 (PMID 12928151)
- CCNA1, CCNC, CDK1, CDK4, CDK5, CDK6 (PMID 20654705)
- MIR122, MIR126, MIR23A, MIR27A, MIR3613, MIR619 (PMID 31359311)
- BCL2L1, BOK, CASP2, TNFRSF8 (PMID 19962721)
- ABCC1, AHCY, CBS (PMID 18487201)
- ALDH1A1, HYAL1, S100P (PMID 25922126)
- BMP4, CDKN2A, XRCC1 (PMID 12773770)
- DDIT3, FOS, MT2A (PMID 11032763)
- NANOG, OLIG2, POU5F1 (PMID 37624150)
- NRF1, PPARGC1A, TFAM (PMID 21514422)
- BAX, FAS (PMID 29864498)
- CCND1, ESR1 (PMID 17306315)
- CLDN4, CLDN7 (PMID 24349408)
- CREBBP, PPBP (PMID 28242323)
- CTNNB1, PMP22 (PMID 29107899)
- DICER1, MIR155 (PMID 38423337)
- DOT1L, H2AX (PMID 29161537)
- GSTP1, TXNRD1 (PMID 29247444)
- MT1A, MT1X (PMID 17409696)
- APOBEC3B (PMID 34998823)
- AQP9 (PMID 23866971)
- AURKA (PMID 23174854)
- CYP1A1 (PMID 26988683)
- ERCC1 (PMID 19661343)
- ESR2 (PMID 24964631)
- FOXP3 (PMID 32735129)
- KEAP1 (PMID 14567983)
- KRT10 (PMID 35363433)
- KRT6A (PMID 18414623)
- LIN28A (PMID 30081983)
- MT3 (PMID 23794209)
- NFE2L2 (PMID 35490796)
- NPM1 (PMID 19818359)
- OGG1 (PMID 16759981)
- RAG1 (PMID 31822296)
- SOX2 (PMID 29396848)
- SPSB1 (PMID 30746931)
- TERT (PMID 19337508)
- TP53 (PMID 27122327)
- UGT1A1 (PMID 27060662)
- WNT3A (PMID 23108036)
- WRN (PMID 25460668)
